A compound

Properties:
  Formula: C4H6O6
  Exact mass: 150.0164
  Mol weight: 150.09

Reactions:
  this compound <=> Oxaloacetate + H2O (R00339, EC 4.2.1.32)
  this compound <=> D-Glycerate + CO2 (R01751, EC 4.1.1.73)
  this compound <=> meso-Tartaric acid (R02546, EC 5.1.2.5)
  this compound + NAD+ <=> 2-Hydroxy-3-oxosuccinate + NADH + H+ (R06180, EC 1.1.1.93)

Pathways:
  Glyoxylate and dicarboxylate metabolism (map00630)
  Metabolic pathways (map01100)

This compound is (R,R)-Tartaric acid.
KEGG compound C00898
Also called: (R,R)-Tartrate; L-Tartaric acid; Tartaric acid; Tartrate; 2,3-Dihydroxybutanedioic acid; (2R,3R)-Tartaric acid; (+)-Tartaric acid

Comment:
  Same as: D00103

Cross-references:
  CAS: 87-69-4
  PubChem: 4154
  KNApSAcK: C00001206
  PDB-CCD: TLA[PDBj]
  NIKKAJI: J31.839F
